MNXR167256: N(6)-L-threonylcarbamoyladenine synthase

Reaction: adenosine(37) in tRNA + L-threonylcarbamoyladenylate = N(6)-L-threonylcarbamoyladenosine(37) in tRNA + AMP
Not balanced or not checked.
Compounds:
- adenosine(37) in tRNA (MNXM1089942; rheaG:10162)
- L-threonylcarbamoyladenylate (MNXM145767; chebi:73682), C15H19N6O11P, charge -2, SMILES C[C@@H](O)[C@H](NC(=O)OP(=O)([O-])OC[C@H]1O[C@@H](N2C=NC3=C2N=CN=C3N)[C@H](O)[C@@H]1O)C(=O)[O-]
- N(6)-L-threonylcarbamoyladenosine(37) in tRNA (MNXM1089943; rheaG:10163)
- AMP (MNXM728294; chebi:456215), C10H12N5O7P, charge -2, SMILES NC1=NC=NC2=C1N=CN2[C@@H]1O[C@H](COP(=O)([O-])[O-])[C@@H](O)[C@H]1O
EC numbers: 2.3.1.234 (N(6)-L-threonylcarbamoyladenine synthase)

The same reaction in each source database:
- Rhea 37059: L-threonylcarbamoyladenylate + adenosine(37) in tRNA = N(6)-L-threonylcarbamoyladenosine(37) in tRNA + AMP + H(+)
